MNXR130944: gamma-glutamyltransferase

Reaction: 1-aminocyclopropane-1-carboxylate + glutathione = 1-(gamma-Glutamyl)cyclopropane-1-carboxylic acid + L-cysteinylglycine
Not balanced or not checked.
Compounds:
- 1-aminocyclopropane-1-carboxylate (MNXM1128; chebi:58360), C4H7NO2, charge 0, SMILES [NH3+]C1(C(=O)[O-])CC1
- glutathione (MNXM490899; chebi:57925), C10H16N3O6S, charge -1, SMILES [NH3+][C@@H](CCC(=O)N[C@@H](CS)C(=O)NCC(=O)[O-])C(=O)[O-]
- 1-(gamma-Glutamyl)cyclopropane-1-carboxylic acid (MNXM165454; sabiorkM:27223)
- L-cysteinylglycine (MNXM683; chebi:61694), C5H10N2O3S, charge 0, SMILES [NH3+][C@@H](CS)C(=O)NCC(=O)[O-]
EC numbers: 2.3.2.2 (gamma-glutamyltransferase)

The same reaction in each source database:
- SABIO-RK 11951: Reduced glutathione + 1-Aminocyclopropane-1-carboxylate = L-Cysteinylglycine + 1-(gamma-Glutamyl)cyclopropane-1-carboxylic acid
